Pathway for the assembly of the repeating unit of EPS I in S
Rhizobial exopolysaccharides: genetic control and symbiotic functions. Anna Skorupska, et al. Microb Cell Fact. 2006;5:7-7. PMC1403797, F2

Pathway for the assembly of the repeating unit of EPS I in S. meliloti based on [5, 39, 40, 48, 49, 59]. The synthesis involves three groups of proteins: a) the proteins involved in the biosynthesis of nucleotide sugar precursors (not shown); b) the sugar transferases, engaged in the transfer of precursors onto the lipid carrier (proteins shown in orange and blue); c) modifying enzymes, decorating the unit with non-sugar moieties (green); d) proteins involved in EPS assembly and export (yellow). Abbreviations used: Glc, glucose; Gal, galactose; Ac, acetate; Pyr, pyruvate; Succ, succinate.
